Curated chemical-gene interactions, Comparative Toxicogenomics Database
Organism: Eisenia fetida

Interactions in context:
- [the compound results in increased abundance of Arsenic] which results in increased expression of HELRODRAFT_184858 protein (PMID 32768809)
- [the compound results in increased abundance of Arsenic] which results in decreased expression of HELRODRAFT_66664 protein (PMID 32768809)
- [the compound results in increased abundance of Arsenic] which results in increased expression of LOTGIDRAFT_115074 protein (PMID 32768809)

Compound: Soil Pollutants (MeSH D012989)
